MNXR203263: reaction in the MetaNetX namespace

Reaction: reduced [NADPH--hemoprotein reductase] (MNXM1090405) + 3-methoxytyramine (MNXM3848) + O2 (MNXM735438) = oxidized [NADPH--hemoprotein reductase] (MNXM1090406) + 3,4-dihydroxy-5-methoxyphenethylamine (MNXM1174790) + H2O (WATER)
Not balanced or not checked.

The same reaction in each source database:
- Rhea 80967: 3-methoxytyramine + reduced [NADPH--hemoprotein reductase] + O2 = 3,4-dihydroxy-5-methoxyphenethylamine + oxidized [NADPH--hemoprotein reductase] + H2O + H(+)
